Organism: Burkholderia mallei (strain SAVP1)

Sub-pathway: UMP from uracil
Step 1 of 1: Uracil phosphoribosyltransferase, gene upp (BMASAVP1_A1077), UniProt A1V2G4, EC 2.4.2.9
  UMP + diphosphate = 5-phospho-alpha-D-ribose 1-diphosphate + uracil [RHEA:13017]
  Cofactors: Mg(2+)
  Regulation: Allosterically activated by GTP.
  Evidence for the pathway: by sequence model

Pathway: UMP biosynthesis via salvage pathway (pyrimidine metabolism) in Burkholderia mallei (strain SAVP1).
